MNXR172882: tryptophan 2,3-dioxygenase

Reaction: 6-Methyl-N-formylkynurenine = O2 + 6-Methyltryptophan
Not balanced or not checked.
EC numbers: 1.13.11.11 (tryptophan 2,3-dioxygenase); 1.13.11.52 (indoleamine 2,3-dioxygenase)

The same reaction in each source database:
- SABIO-RK 15108: O2 + 6-Methyltryptophan = 6-Methyl-N-formylkynurenine
